RHEA:82351: 2-deoxyecdysone + 2 reduced [adrenodoxin] + O2 + 2 H(+) = ecdysone + 2 oxidized [adrenodoxin] + H2O

Left side:
- 2-deoxyecdysone: CHEBI:19566; formula C27H44O5, charge 0; SMILES C[C@H]([C@H](O)CCC(C)(C)O)[C@H]1CC[C@@]2(O)C3=CC(=O)[C@@H]4C[C@@H](O)CC[C@]4(C)[C@H]3CC[C@]12C
- O2 [dioxygen]: CHEBI:15379; formula O2, charge 0; SMILES O=O
- 2 x reduced [adrenodoxin]: GENERIC:9998; reactive part [2Fe-2S](1+) (CHEBI:33738)
- 2 x H(+) [hydron]: CHEBI:15378; formula H, charge 1; SMILES [H+]
Right side:
- ecdysone: CHEBI:16688; formula C27H44O6, charge 0; SMILES C[C@H]([C@H](O)CCC(C)(C)O)[C@H]1CC[C@@]2(O)C3=CC(=O)[C@@H]4C[C@@H](O)[C@@H](O)C[C@]4(C)[C@H]3CC[C@]12C
- H2O [water]: CHEBI:15377; formula H2O, charge 0; SMILES O
- 2 x oxidized [adrenodoxin]: GENERIC:9999; reactive part [2Fe-2S](2+) (CHEBI:33737)
Reaction SMILES (left to right): [H][C@@]12C[C@@H](O)CC[C@]1(C)[C@@]1([H])CC[C@@]3(C)[C@@](O)(CC[C@]3([H])[C@H](C)[C@H](O)CCC(C)(C)O)/C1=C/C2=O.S1[Fe]S[Fe+]1.S1[Fe]S[Fe+]1.O=O.[H+].[H+]>>[H][C@@]12C[C@@H](O)[C@@H](O)C[C@]1(C)[C@@]1([H])CC[C@@]3(C)[C@@](O)(CC[C@]3([H])[C@H](C)[C@H](O)CCC(C)(C)O)/C1=C/C2=O.S1[Fe+]S[Fe+]1.S1[Fe+]S[Fe+]1.[H]O[H]
Status: approved, chemically balanced.
Gene Ontology function: GO:0042768 ecdysteroid 2-hydroxylase activity
Cross-references: MetaCyc RXN-14679; KEGG R08135

Enzymes curated in Swiss-Prot (1 proteins, 1 organisms):
- Drosophila melanogaster (Fruit fly): sad, Cytochrome P450 315a1, mitochondrial (Q9VGH1; experimental; PMID:12177427)

Literature: PMID:12177427, PMID:16503480
